Organism: Saccharomyces cerevisiae S288C

Components:
TIP20 (Protein transport protein TIP20, UniProt P33891)
DSL1 (Protein transport protein DSL1, UniProt P53847)
SEC39 (Protein transport protein SEC39, UniProt Q12745)

Evidence: physical interaction evidence used in manual assertion (ECO:0000353); intact:EBI-2507582
References: PMID 21550981, PMID 19151722

Complex: Dsl1 tethering complex
Complex Portal accession: CPX-1786

Multisubunit tethering complex essential for the retrograde traffic of COPI-coated vesicles from the Golgi to the ER. Binds to individual SNAREs via their N-terminal regulatory domains and also to assembled SNARE complexes, and is capable of accelerating SNARE complex assembly. SNARE binding mediates fusion of COPI vesicles with the endoplasmic reticulum.

Gene Ontology: SNARE binding (GO:0000149); Dsl1/NZR complex (GO:0070939); retrograde vesicle-mediated transport, Golgi to endoplasmic reticulum (GO:0006890)